linamarin, lotaustralin biosynthetic gene cluster from Lotus japonicus (MIBiG BGC0001316)

Organism: Lotus japonicus (NCBI taxon 34305)
Biosynthetic class: other
Locus: MIBIG.BGC0001316.1
Annotation: completeness unknown, quality questionable.

Compounds
linamarin: also called alpha-Hydroxyisobutyronitrile beta-D-glucose, Manihotoxin, Phaseolunatin, alpha-Hydroxyisobutyronitrile-beta-D-glucose, alpha-Hydroxyisobutyronitrile beta-D-glucopyranoside; C10H17NO6, 247.1056 Da; SMILES CC(C)(C#N)O[C@H]1[C@@H]([C@H]([C@@H]([C@H](O1)CO)O)O)O; bioactivity: anticancer at 71.865 µg/mL, inhibitor at 62.5 µg/mL
lotaustralin: C11H19NO6, 261.1212 Da; SMILES CC[C@](C)(C#N)O[C@H]1[C@@H]([C@H]([C@@H]([C@H](O1)CO)O)O)O; database ids pubchem:441467

Genes, in cluster order
chr3.CM0241.310.r2.m (536 aa, - strand). predicted role: biosynthetic, additional; domains p450
chr3.CM0241.410.r2.d (432 aa, - strand)
chr3.CM0241.500.r2.d (74 aa, + strand)
chr3.CM0241.530.r2.d (50 aa, - strand)
chr3.CM0241.540.r2.d (225 aa, - strand). predicted role: biosynthetic, additional; domains p450
chr3.CM0241.600.r2.m (220 aa, + strand)
chr3.CM0241.610.r2.m (480 aa, + strand)
chr3.CM0241.630.r2.m (173 aa, + strand)
chr3.CM0241.640.r2.m (273 aa, - strand)
chr3.CM0241.650.r2.m (48 aa, - strand)
chr3.CM0241.660.r2.m (678 aa, + strand)
chr3.CM0241.700.r2.m (535 aa, - strand). predicted role: biosynthetic, additional; domains p450
chr3.CM0241.710.r2.a (160 aa, - strand)
chr3.CM0241.740.r2.a (141 aa, - strand)
chr3.CM0241.750.r2.a (95 aa, - strand)
chr3.CM0241.760.r2.a (76 aa, - strand)
chr3.CM0241.770.r2.a (136 aa, - strand)
chr3.CM0241.850.r2.m (509 aa, + strand). predicted role: biosynthetic, additional; domains p450
chr3.CM0241.860.r2.m (332 aa, + strand)
chr3.CM0241.870.r2.m (162 aa, - strand)
chr3.CM0241.880.r2.m (127 aa, + strand). predicted role: biosynthetic, additional; domains p450
chr3.CM0241.890.r2.m (229 aa, + strand)
chr3.CM0241.930.r2.a (96 aa, + strand)
chr3.CM0241.940.r2.a (378 aa, + strand). predicted role: biosynthetic, additional; domains p450

References: PMID 21707799, doi:10.3923/ijcr.2020.18.27